Etoricoxib (USAN/INN)
KEGG drug D03710

## Properties
Formula: C18H15ClN2O2S
Exact mass: 358.0543
Mol weight: 358.84

## Efficacy
Analgesic, Anti-inflammatory, COX-2 inhibitor

## Targets
PTGS2 (COX2)

## Pathways of the targets
Arachidonic acid metabolism (hsa00590)

## Class
Anti-inflammatory
DG01504  Nonsteroidal anti-inflammatory drug (NSAID)
DG01922  Selective COX2 inhibitor
DG01907  Anti-inflammatory drug, coxibs

## Classification
Anatomical Therapeutic Chemical (ATC) classification > M MUSCULO-SKELETAL SYSTEM > M01 ANTIINFLAMMATORY AND ANTIRHEUMATIC PRODUCTS > M01A ANTIINFLAMMATORY AND ANTIRHEUMATIC PRODUCTS, NON-STEROIDS > M01AH Coxibs > M01AH05 Etoricoxib
Drug groups > Anti-inflammatory > DG01504  Nonsteroidal anti-inflammatory drug (NSAID) > DG01922  Selective COX2 inhibitor > DG01907  Anti-inflammatory drug, coxibs
Target-based classification of drugs > Enzymes > Oxidoreductases (EC1) > Prostaglandin synthase > PTGS2 (COX2)

## Comment
Same as: C11718
ATC code: M01AH05

## Cross-references
CAS: 202409-33-4
PubChem: 17397801
ChEBI: 6339
PDB-CCD: 5CH[PDBj]
LigandBox: D03710
